G2E3 (G2/M-phase specific E3 ubiquitin protein ligase)
Signalling relations curated in SPIKE. Organism: Homo sapiens.

- Interacts with: WDR6 (IP) [PMID 16189514]; LST1 (Y2H) [PMID 14667819]